Reaction: S-adenosyl-L-methionine:dTDP-3-amino-3,6-dideoxy-alpha-D-galactopyranose 3-N,N-dimethyltransferase
KEGG reaction R09821

[Equation]
dTDP-3-amino-3,6-dideoxy-alpha-D-galactopyranose + 2 S-Adenosyl-L-methionine <=> dTDP-3-dimethylamino-3,6-dideoxy-alpha-D-galactopyranose + 2 S-Adenosyl-L-homocysteine

[Compounds]
* S-Adenosyl-L-methionine (C00019, C15H22N6O5S)
* S-Adenosyl-L-homocysteine (C00021, C14H20N6O5S)
* dTDP-3-amino-3,6-dideoxy-alpha-D-galactopyranose (C19947, C16H27N3O14P2)
* dTDP-3-dimethylamino-3,6-dideoxy-alpha-D-galactopyranose (C19948, C18H31N3O14P2)

[Substrate-product pairs]
* S-Adenosyl-L-methionine / S-Adenosyl-L-homocysteine (RC00003)
* dTDP-3-amino-3,6-dideoxy-alpha-D-galactopyranose / dTDP-3-dimethylamino-3,6-dideoxy-alpha-D-galactopyranose (RC01515)

[Pathways]
* Polyketide sugar unit biosynthesis (map00523)
* Biosynthesis of secondary metabolites (map01110)
* Biosynthesis of nucleotide sugars (map01250)

[Enzymes]
* dTDP-3-amino-3,6-dideoxy-alpha-D-galactopyranose N,N-dimethyltransferase (EC 2.1.1.236)

[Orthologs]
* dTDP-3-amino-3,6-dideoxy-alpha-D-galactopyranose N,N-dimethyltransferase (ravNMT, K20682)

[Cross-references]
* RHEA: 31618
